Cardiac regeneration by direct reprogramming in this decade and beyond
Cardiac regeneration by direct reprogramming in this decade and beyond. Hiroyuki Yamakawa, et al. Inflamm Regen. 2021;41:20. PMC8247073, F3

Age-related inflammation and fibrosis are barriers to direct cardiac reprogramming []. With aging, fibroblasts activate the COX-2/PGE2/EP4/IL-1β/IL-1R1 pathway. These signaling pathways suppress myocardial induction via expression of fibrosis-related genes (left and middle panels). Diclofenac promotes myocardial induction by suppressing this pathway (right panel)

Candidate Homo sapiens genes, from OCR of the figure and alias matching: PTGS2, IL1R1
